noradrenaline and adrenaline degradation (MetaCyc pathway)

13 reactions in ModelSEED biochemistry, ordered through shared intermediates.

1. H2O + O2 + Arterenol => NH3 + H2O2 + 3,4-Dihydroxymandelaldehyde
  4-[(1R)-2-Amino-1-hydroxyethyl]-1,2-benzenediol:oxygen oxidoreductase(deaminating)(flavin-containing), rxn01836; EC 1.4.3.4
2. H2O + NAD + 3,4-Dihydroxymandelaldehyde => NADH + 2 H+ + Dihydroxymandelic acid
  3,4-Dihydroxymandelaldehyde:NAD+ oxidoreductase, rxn03335; EC 1.2.1.3, 1.2.1.5; dG'0 -8.4 +/- 0.4 kcal/mol (eQuilibrator)
3. S-Adenosyl-L-methionine + Dihydroxymandelic acid <=> S-Adenosyl-homocysteine + H+ + Vanillylmandelic acid
  S-Adenosyl-L-methionine:catechol O-methyltransferase, rxn03339; EC 2.1.1.6
4. S-Adenosyl-L-methionine + Arterenol <=> S-Adenosyl-homocysteine + H+ + L-Adrenaline
  S-Adenosyl-L-methionine:phenylethanolamine N-methyltransferase, rxn01837; EC 2.1.1.28
5. H2O + O2 + L-Adrenaline => H2O2 + Methanamine + 3,4-Dihydroxymandelaldehyde
  4-[(1R)-1-Hydroxy-2-(methylamino)ethyl]-1,2-benzenediol:oxygen oxidoreductase(deaminating)(flavin-containing), rxn02087; EC 1.4.3.4
6. NAD + 3,4-Dihydroxyphenylethyleneglycol <=> NADH + H+ + 3,4-Dihydroxymandelaldehyde
  3,4-dihydroxyphenylethyleneglycol:NAD+ oxidoreductase, rxn03333; EC 1.1.1.1; dG'0 6.8 +/- 0.3 kcal/mol (eQuilibrator)
7. S-Adenosyl-L-methionine + Arterenol <=> S-Adenosyl-homocysteine + H+ + L-Normetanephrine
  S-Adenosyl-L-methionine:catechol O-methyltransferase, rxn01838; EC 2.1.1.6
8. H2O + O2 + L-Normetanephrine => NH3 + H2O2 + 3-Methoxy-4-hydroxyphenylglycolaldehyde
  L-Normetanephrine:oxygen oxidoreductase (deaminating) (copper-containing), rxn03345; EC 1.4.3.4
9. H2O + NAD + 3-Methoxy-4-hydroxyphenylglycolaldehyde => NADH + 2 H+ + Vanillylmandelic acid
  3-Methoxy-4-hydroxyphenylglycolaldehyde:NAD+ oxidoreductase, rxn03343; EC 1.2.1.3, 1.2.1.5; dG'0 -8.5 +/- 0.4 kcal/mol (eQuilibrator)
10. S-Adenosyl-L-methionine + 3,4-Dihydroxyphenylethyleneglycol <=> S-Adenosyl-homocysteine + H+ + 3-Methoxy-4-hydroxyphenylethyleneglycol
  S-Adenosyl-L-methionine:catechol O-methyltransferase, rxn03334; EC 2.1.1.6
11. NAD + 3-Methoxy-4-hydroxyphenylethyleneglycol <=> NADH + H+ + 3-Methoxy-4-hydroxyphenylglycolaldehyde
  3,4-dihydroxyphenylglycol dehydrogenase, rxn21217; EC 1.1.1.1; dG'0 6.8 +/- 0.3 kcal/mol (eQuilibrator)
12. S-Adenosyl-L-methionine + L-Adrenaline <=> S-Adenosyl-homocysteine + H+ + L-Metanephrine
  S-Adenosyl-L-methionine:catechol O-methyltransferase, rxn02088; EC 2.1.1.6
13. H2O + O2 + L-Metanephrine => H2O2 + Methanamine + 3-Methoxy-4-hydroxyphenylglycolaldehyde
  L-Metanephrine:oxygen oxidoreductase (deaminating) (flavin-containing), rxn03346; EC 1.4.3.4

Classes: Hormone Degradation; Degradation/Utilization/Assimilation